Variant: RSPO2 mutation
KEGG variant 340419v1, Homo sapiens
Type: Loss of function
Gene: RSPO2  R-spondin-2 isoform 1 precursor

## Variations
mutations; OmimVar: 610575

## Networks
WNT signaling (nt06505)

## Diseases
Tetra-amelia syndrome (H00636)

## References
MacDonald BT et al. Wnt/beta-catenin signaling: components, mechanisms, and diseases. Dev Cell 17:9-26 (2009) PMID:19619488
